Kinetic measurements of one enzymatic reaction
Agaricus bisporus: monophenol monooxygenase (EC 1.14.18.1).
  - forward direction; rate law Michaelis-Menten; pH 6.8, 25 °C; Vmax 3.335e-06 ± 7.667e-08 M s^-1, kcat/Km(Catechol) 2.925e+06 ± 3.01e+05 M^-1 s^-1, Km(Catechol) 0.0003 ± 2e-05 M, concentration(unknown compound) 3.8e-09 M, kcat 877.6 ± 20.2 s^-1
Bacillus licheniformis: laccase (EC 1.10.3.2).
  - forward direction; cofactor Cu2+
Carica papaya: laccase (EC 1.10.3.2). Source: Purification of a thermostable alkaline laccase from papaya (Carica papaya) using affinity chromatography (PMID 25192855).
  - forward direction; tissue leaf; cofactor Cu2+; rate law Michaelis-Menten; pH 7.5, 37 °C; kcat/Km(Catechol) 11.17 M^-1 s^-1, Vmax 2.5e-06 , Km(Catechol) 0.00148 M, kcat 0.0165 s^-1, concentration(Catechol) 0 to 0.05 M
Marinomonas mediterranea: catechol oxidase (EC 1.10.3.1), ppoA (Q9KJB8). Source: Alkali and halide-resistant catalysis by the multipotent oxidase from Marinomonas mediterranea (PMID 15831249).
  - forward direction; rate law Michaelis-Menten; pH 6; kcat/Km(Catechol) 5.07e+05 M^-1 s^-1, Km(Catechol) 9.9e-05 M, kcat 50.26 s^-1
Marinomonas mediterranea: laccase (EC 1.10.3.2), ppoA (Q9KJB8). Source: Different recombinant forms of polyphenol oxidase A, a laccase from Marinomonas mediterranea (PMID 27050199).
  - forward direction; rate law Michaelis-Menten; recombinant; pH 5, 25 °C; Vmax 2.8e-05 ± 2.833e-06 mol s^-1 g^-1, concentration(Catechol) 2e-06 to 0.01 M, kcat/Km(Catechol) 1.2e+05 ± 6e+04 M^-1 s^-1, Km(Catechol) 1.8e-05 ± 7e-06 M, kcat 2.18 ± 0.22 s^-1
  - forward direction; rate law Michaelis-Menten; recombinant; pH 5, 25 °C; concentration(Catechol) 2e-06 to 0.01 M, Vmax 1.167e-06 ± 1.667e-07 mol s^-1 g^-1, kcat 0.84 ± 0.01 s^-1, Km(Catechol) 0.001478 ± 0.000381 M, kcat/Km(Catechol) 56 ± 21 M^-1 s^-1
  - forward direction; rate law Michaelis-Menten; pH 5, 25 °C; kcat/Km(Catechol) 3.8e+05 ± 1.7e+05 M^-1 s^-1, Km(Catechol) 1.1e-05 ± 4e-06 M, concentration(Catechol) 2e-06 to 0.01 M, kcat 4.2 ± 0.3 s^-1
  - forward direction; rate law Michaelis-Menten; recombinant; pH 5, 25 °C; kcat 1.53 ± 0.1 s^-1, concentration(Catechol) 2e-06 to 0.01 M, Km(Catechol) 2.2e-05 ± 9e-06 M, kcat/Km(Catechol) 6.9e+04 ± 3.2e+04 M^-1 s^-1
Paenibacillus glucanolyticus: laccase (EC 1.10.3.2), A0A165SC98. Source: Purification and characterization of a recombinant laccase-like multi-copper oxidase from Paenibacillus glucanolyticus SLM1 (PMID 27451019).
  - forward direction; cofactor Cu2+; rate law Michaelis-Menten; recombinant; pH 7, 25 °C; Vmax 0.08805 ± 0.005433 mol s^-1 g^-1, Km(Catechol) 0.01167 ± 0.002015 M, kcat/Km(Catechol) 7.5e+05 M^-1 s^-1, Vmax/Km(Catechol) 7.5 ± 3.333 l g^-1 s^-1, kcat 8805 s^-1, concentration(Catechol) 2e-06 to 0.005 M
Prunus armeniaca: catechol oxidase (EC 1.10.3.1), PPO (O81103). Source: Purification and Characterization of Latent Polyphenol Oxidase from Apricot (Prunus armeniaca L.) (PMID 28812349).
  - forward direction; tissue fruit; 25 °C; concentration(Catechol) 0 to 0.16 M, concentration(unknown compound) 0.0025 mg/ml, Km(Catechol) 0.0053 ± 0.0006 M, kcat 210 ± 30 s^-1, kcat/Km(Catechol) 4e+04 ± 1e+04 M^-1 s^-1
Stenotrophomonas maltophilia: laccase (EC 1.10.3.2), G8XUN7. Source: A new Stenotrophomonas maltophilia strain producing laccase. Use in decolorization of synthetics dyes (PMID 18931956).
  - forward direction; cofactor Cu2+; rate law Michaelis-Menten; pH 7, 40 °C; Km(Catechol) 2.5e-05 M, Vmax 1.15e-10 mol/s, concentration(Catechol) 0.0001 to 0.005 M

Reaction: O2 + 2 Catechol <-> 2 H2O + 2 1,2-Benzoquinone (SABIO-RK)